Candidate Homo sapiens genes, from OCR of the figure and alias matching: PHGDH, HSP90AA1, HSP90B1, TRAP1, HSP90AB1, HSPA1A, HSPA4, HSPB1, HSPB2, AR, DNAJB1, DNAJB1P1

Caption: Canonical Genomic AR Signaling Pathway. (A) Upon androgen binding to AR, heat-shock proteins dissociate and (B) the AR forms NTD-CTD monomers. (C) These monomers translocate to the nucleus, and (D) form NTD-LBD homodimers. (E) Both androgen-bound homodimers (C,D) form a DNA-dependent DBD–DBD homodimer at AREs to enact a transcriptional program related to normal prostatic function.
Paper: The Androgen Receptor in Prostate Cancer: Effect of Structure, Ligands and Spliced Variants on Therapy. Elisabeth A. Messner, et al. Biomedicines. 2020 Oct;8(10):422. PMC7602609, F4
Pathway figure: Canonical Genomic AR Signaling Pathway
